A KEGG ortholog group

Name of this ortholog: gliotoxin biosynthesis N-methyltransferase
KEGG ortholog K22123
Symbol: GLIN
EC: 2.1.1.-
